MNXR200946: reaction in the MetaNetX namespace

Reaction: a 1,2-diacyl-sn-glycero-3-phospho-L-serine (MNXM1108038) + [protein]-C-terminal L-amino acid-glycine (MNXM1563232) = [protein]-C-terminal L-amino acid-glycyl-phosphatidylserine (MNXM1563233) + H2O (WATER)
Not balanced or not checked.
Compounds:
- a 1,2-diacyl-sn-glycero-3-phospho-L-serine (MNXM1108038; chebi:57262), C8H11NO10P*2, charge -1, SMILES [*]C(=O)OC[C@H](COP(=O)([O-])OC[C@H]([NH3+])C(=O)[O-])OC([*])=O
- [protein]-C-terminal L-amino acid-glycine (MNXM1563232; rheaG:17324)
- [protein]-C-terminal L-amino acid-glycyl-phosphatidylserine (MNXM1563233; rheaG:17326)
- H2O (WATER; mnx:WATER), H2O, charge 0, SMILES [H]O[H]

The same reaction in each source database:
- Rhea 67576: [protein]-C-terminal L-amino acid-glycyl-phosphatidylserine + H2O = [protein]-C-terminal L-amino acid-glycine + a 1,2-diacyl-sn-glycero-3-phospho-L-serine
